# cardiolipin synthase A/B
KEGG ortholog K06131
Symbol: clsA_B
EC: 2.7.8.-

[Reactions catalysed]
- 2 Phosphatidylglycerol <=> Cardiolipin + Glycerol (R07390)

[Pathways]
- Glycerophospholipid metabolism (map00564)
- Metabolic pathways (map01100)

[Genes in model organisms]
- Escherichia coli K-12 MG1655: clsB, clsA
- Bacillus subtilis subsp. subtilis 168: clsA, clsB, ywiE
- Pseudomonas aeruginosa PAO1: PA2155, PA4339, cls

[Cross-references]
- COG: COG1502
- GO: 0008808

[References]
- Tan BK et al. Discovery of a cardiolipin synthase utilizing phosphatidylethanolamine and phosphatidylglycerol as substrates. Proc Natl Acad Sci U S A 109:16504-9 (2012) doi:10.1073/pnas.1212797109
